Olfr1384 (MGI:MGI:3031218)
Organism: Mus musculus
Type: Gene Ontology causal activity model

Annotated activities:
- Or2y14 acts causally upstream of or within sensory perception of smell [PMID 14611657]
- Or2y14 acts causally upstream of or within G protein-coupled receptor signaling pathway [PMID 14611657]
- Or2y14 has olfactory receptor activity [PMID 14611657]
Other statements:
- Or2y14 (located in membrane) [PMID 14611657]